Compound: Secondary alcohol
KEGG compound C01612
Also called: R-CHOH-R'

Properties
* Formula: CH2OR2

Reactions
* Secondary alcohol + NAD+ <=> Ketone + NADH + H+ (R00624, EC 1.1.1.1)
* Secondary alcohol + Oxygen <=> Ketone + Hydrogen peroxide (R02277, EC 1.1.3.18)
* Secondary alcohol + NADP+ <=> Ketone + NADPH + H+ (R03557, EC 1.1.1.184)
* Alkane <=> Secondary alcohol (R09467)
* Secondary alcohol <=> Ketone (R09468)
* Secondary alcohol + Coenzyme F420 <=> Ketone + Reduced coenzyme F420 (R10574, EC 1.1.98.5)

Pathways
* Cutin, suberine and wax biosynthesis (map00073)
* Biosynthesis of secondary metabolites (map01110)

Comment
* Generic compound in reaction hierarchy

Cross-references
* PubChem: 4764
